SIGLEC6: innate immunity interactions
Curated in InnateDB. Organism: Homo sapiens.

LEP physically interacts with SIGLEC6 (physical interaction). surface plasmon resonance, PMID 10428856
SIGLEC6 interacts with SH2D1A (physical association). peptide array, PMID 19150402